Pathway figure: Transcript abundance patterns in Kawasaki disease patients with IVIG resistance
Paper: Transcript abundance patterns in Kawasaki disease patients with IVIG resistance. Wen Fury, et al. Hum Immunol. ;71(9):865-873. PMC2929310, F3
Automatic matches of the figure's words to Homo sapiens gene names (unchecked): CEBPE, AMH, SCARB1, CEACAM1, AGER, TNF, CYBA, TNFRSF9, ASB3
Automatic matches of the figure's words to Mus musculus gene names (unchecked): Cebpe, Amh, Scarb1, Ceacam1, Ager, Tnf, Cyba, Tnfrsf9, Asb3

Caption: A grey shaded molecule refers to a probe that was more abundant in acute KD subjects vs. both convalescent KD subjects and healthy control.
